# References for The Crenarchaeal System for Exchange of DNA (Ced) Family (TC 9.A.53)

van Wolferen, M., A. Wagner, C. van der Does, and S.V. Albers. (2016). The archaeal Ced system imports DNA. Proc. Natl. Acad. Sci. USA 113: 2496-2501.